# 7-Dehydrocholesterol
KEGG compound C01164
Also called: Provitamin D3; Cholesta-5,7-dien-3beta-ol

Properties
  Formula: C27H44O
  Exact mass: 384.3392
  Mol weight: 384.64

Reactions
  Cholesterol + NAD+ <=> 7-Dehydrocholesterol + NADH + H+ (R01451, EC 1.3.1.21)
  Cholesterol + NADP+ <=> 7-Dehydrocholesterol + NADPH + H+ (R01456, EC 1.3.1.21)
  7-Dehydrocholesterol + hn <=> Vitamin D3 (R03311)
  Lathosterol + 2 Ferrocytochrome b5 + Oxygen + 2 H+ <=> 7-Dehydrocholesterol + 2 Ferricytochrome b5 + 2 H2O (R07215, EC 1.14.19.20)
  7-Dehydrodesmosterol + NADPH + H+ <=> 7-Dehydrocholesterol + NADP+ (R07507, EC 1.3.1.72)
  7-Dehydrocholesterol <=> 14alpha-Hydroxy-5beta-cholest-7-ene-3,6-dione (R08132)
  Cholesterol + Oxygen + NADH + H+ <=> 7-Dehydrocholesterol + NAD+ + 2 H2O (R11007, EC 1.14.19.21)
  Cholesterol + Oxygen + NADPH + H+ <=> 7-Dehydrocholesterol + NADP+ + 2 H2O (R11008, EC 1.14.19.21)

Pathways
  Steroid biosynthesis (map00100)
  Insect hormone biosynthesis (map00981)
  Metabolic pathways (map01100)
  Biosynthesis of secondary metabolites (map01110)

Modules
  Cholesterol biosynthesis, FPP => cholesterol (M00101)
  Cholecalciferol biosynthesis (M00103)

Networks
  Cholesterol biosynthesis (nt06034)

Classification
  Compounds with biological roles > Steroids > 27-Carbon atoms > Cholestane derivatives
  Lipids > ST  Sterol lipids > ST01 Sterols > ST0101 Cholesterol and derivatives
  Lipids > ST  Sterol lipids > ST03 Secosteroids > ST0302 Vitamin D3 and derivatives

Cross-references
  CAS: 434-16-2
  PubChem: 4391
  LIPIDMAPS: LMST01010069
  KNApSAcK: C00023747
  NIKKAJI: J60.101B
